A compound

Properties:
- Formula: C18H28N2O
- Exact mass: 288.2202
- Mol weight: 288.43

The compound described above: Flabellidine
KEGG compound C09865

Cross-references:
- CAS: 6900-86-3
- PubChem: 12051
- ChEBI: 5068
- KNApSAcK: C00001938
- NIKKAJI: J2.771.233I
